DUMP biosynthesis in Streptomyces griseus subsp. griseus (strain JCM 4626 / CBS 651.72 / NBRC 13350 / KCC S-0626 / ISP 5235)

Class: Pyrimidine metabolism

Sub-pathway: dUMP from dCTP
Step 1 of 1: dCTP deaminase, dUMP-forming, gene dcd (SGR_3440), UniProt B1VMF9, EC 3.5.4.30
  dCTP + 2 H2O = dUMP + NH4(+) + diphosphate [RHEA:19205]
  Evidence for the pathway: by sequence model

Sub-pathway: dUMP from dCTP (dUTP route)
Step 2 of 2: Deoxyuridine 5'-triphosphate nucleotidohydrolase, gene dut (SGR_1664), UniProt B1VXM7, EC 3.6.1.23
  dUTP + H2O = dUMP + diphosphate + H(+) [RHEA:10248]
  Cofactors: Mg(2+)
  Evidence for the pathway: by sequence model
